Compound: Albine
KEGG compound C10747

## Properties
* Formula: C14H20N2O
* Exact mass: 232.1576
* Mol weight: 232.32

## Classification
* Phytochemical compounds > Alkaloids > Alkaloids derived from lysine > Quinolizidine alkaloids

## Cross-references
* CAS: 53915-26-7
* PubChem: 12930
* KNApSAcK: C00002204
* NIKKAJI: J10.826J
